# CNST
Organism: Homo sapiens
Identifier: Q6PJW8
Protein name: Consortin

Regulation collected from pathway and interaction resources:
AR (Androgen receptor) regulates transcription of CNST [HTRIdb; PMID 20610535]
FOXP3 (Forkhead box protein P3) regulates transcription of CNST [HTRIdb; PMID 20554955]
Binding partners, no direction known: EWSR1 [HPRD, SPIKE; PMID 16189514, 17145710]; PPP1CA [HINT, IntAct, Lit-BM-17; PMID 19389623, 22321011, 33961781, 26186194]; PPP1CC [HINT, Lit-BM-17; PMID 21382349, 23080069, 24366813, 33961781, 26186194]

Intercellular roles and location: intracellular, plasma membrane, transmembrane, transmembrane predicted